Organism: Cupriavidus pinatubonensis (strain JMP 134 / LMG 1197) (Cupriavidus necator (strain JMP 134))

Sub-pathway: L-arginine from L-ornithine and carbamoyl phosphate
Step 1 of 3: Ornithine carbamoyltransferase, gene argF (Reut_A2763), UniProt Q46XK9, EC 2.1.3.3
  carbamoyl phosphate + L-ornithine = L-citrulline + phosphate + H(+) [RHEA:19513]
  Location: Cytoplasm
  Function: Reversibly catalyzes the transfer of the carbamoyl group from carbamoyl phosphate (CP) to the N(epsilon) atom of ornithine (ORN) to produce L-citrulline.
  Evidence for the pathway: by sequence model
Step 3 of 3: Argininosuccinate lyase, gene argH (Reut_A0695), UniProt Q474V6, EC 4.3.2.1
  2-(N(omega)-L-arginino)succinate = fumarate + L-arginine [RHEA:24020]
  Location: Cytoplasm
  Evidence for the pathway: by sequence model

Sub-pathway: L-ornithine and N-acetyl-L-glutamate from L-glutamate and N(2)-acetyl-L-ornithine (cyclic)
Step 1 of 1: Arginine biosynthesis bifunctional protein ArgJ, gene argJ (Reut_A2969), UniProt Q46X04, EC 2.3.1.35, 2.3.1.1
  N(2)-acetyl-L-ornithine + L-glutamate = N-acetyl-L-glutamate + L-ornithine [RHEA:15349]
  L-glutamate + acetyl-CoA = N-acetyl-L-glutamate + CoA + H(+) [RHEA:24292]
  Location: Cytoplasm
  Function: Catalyzes two activities which are involved in the cyclic version of arginine biosynthesis: the synthesis of N-acetylglutamate from glutamate and acetyl-CoA as the acetyl donor, and of ornithine by transacetylation between N(2)-acetylornithine and glutamate.
  Evidence for the pathway: by sequence model

Sub-pathway: N(2)-acetyl-L-ornithine from L-glutamate
Step 1 of 4: Arginine biosynthesis bifunctional protein ArgJ, gene argJ (Reut_A2969), UniProt Q46X04, EC 2.3.1.35, 2.3.1.1
  N(2)-acetyl-L-ornithine + L-glutamate = N-acetyl-L-glutamate + L-ornithine [RHEA:15349]
  L-glutamate + acetyl-CoA = N-acetyl-L-glutamate + CoA + H(+) [RHEA:24292]
  Location: Cytoplasm
  Evidence for the pathway: by sequence model
Step 2 of 4: Acetylglutamate kinase, gene argB (Reut_A0180), UniProt Q476X1, EC 2.7.2.8
  N-acetyl-L-glutamate + ATP = N-acetyl-L-glutamyl 5-phosphate + ADP [RHEA:14629]
  Location: Cytoplasm
  Function: Catalyzes the ATP-dependent phosphorylation of N-acetyl-L-glutamate.
  Evidence for the pathway: by sequence model

Pathway: L-arginine biosynthesis (amino-acid biosynthesis) in Cupriavidus pinatubonensis (strain JMP 134 / LMG 1197) (Cupriavidus necator (strain JMP 134)).
